Carbazole degradation in Metapseudomonas resinovorans (Pseudomonas resinovorans)

Class: Xenobiotic degradation

Member: 2-hydroxy-6-oxo-6-(2'-aminophenyl)hexa-2,4-dienoic acid hydrolase, gene carC, UniProt Q9AQM4, EC 3.7.1.13
  (2E,4E)-6-(2-aminophenyl)-2-hydroxy-6-oxohexa-2,4-dienoate + H2O = (2E)-2-hydroxypenta-2,4-dienoate + anthranilate + H(+) [RHEA:27870] PMID:12619671, PMID:12651123
  Function: Involved in the degradation of carbazole, a toxic N-heterocyclic aromatic compound containing dibenzopyrrole system. Catalyzes the hydrolytic cleavage of a carbon-carbon bond of 2-hydroxy-6-oxo-6-(2'-aminophenyl)hexa-2,4-dienoic acid (HOPDA) to yield anthranilate. CarC is specific for 2-hydroxy-6-oxo-6-phenylhexa-2,4-dienoic acid (6-phenyl-HODA), and has little activity toward 2-hydroxy-6-oxohepta-2,4-dienoic acid and 2-hydroxymuconic semialdehyde. The effect of the presence of an amino group or hydroxyl group at the 2'-position of phenyl moiety of 6-phenyl-HODA on the enzyme activity is found to be small.
